Compound: Bromoform
KEGG compound C14707
Also called: Tribromomethane

Properties:
Formula: CHBr3
Exact mass: 249.7628
Mol weight: 252.73

Cross-references:
CAS: 75-25-2
PubChem: 17395706
PDB-CCD: MBR[PDBj]
NIKKAJI: J1.446J
